A human gene variant entry

[Variations]
  mutations; OmimVar: 603734

[Networks]
  TLR signaling (nt06517)

[Diseases]
  Infection-induced acute encephalopathy (H02536)

This variant is IRF3 mutation.
KEGG variant 3661v1, Homo sapiens
Type: Loss of function
Gene: IRF3  interferon regulatory factor 3 isoform 1

[References]
  Andersen LL et al. Functional IRF3 deficiency in a patient with herpes simplex encephalitis. J Exp Med 212:1371-9 (2015) PMID:26216125
